Regulon: CelR3 regulon
Organism: Vibrio shilonii AK1
Source: RegPrecise 3
Regulator type: Transcription factor
Regulation mode: repressor
Size: 4 genes in 2 operons
Method: comparative genomics reconstruction; positions are relative to the first gene's start codon
Biological process: Cellobiose utilization
Effector: Cellobiose-6-phosphate
Regulator family: LacI
Regulator locus tag: VSAK1_16482
Regulog: CelR3 - Vibrionales

Regulated operons:
Operon celR3
  Site: TTTGGGAAACGGTTTCCCAA at -56 (score 5)
  celR3 (VSAK1_16482): Transcriptional regulator of cellobiose utilization, LacI family
Operon celB2-celD2-celA2
  Site: TTTGGAAATCGGTTTCCAAA at -73 (score 6.4)
  celB2 (VSAK1_16467): PTS system, cellobiose-specific IIB component (EC 2.7.1.69)
  celD2 (VSAK1_16472): PTS system, cellobiose-specific IIC component (EC 2.7.1.69)
  celA2 (VSAK1_16477): PTS system, cellobiose-specific IIA component (EC 2.7.1.69)
